Type: protein
Organism: Homo sapiens

Targets:
- [this protein] is a component of BCR-Dk (complex). PMID 20176268
- [this protein] is a component of BCR-Mk (complex). PMID 32323265

Regulator: Immunoglobulin kappa light chain
Identifier: P0DOX7
Protein name: Immunoglobulin kappa light chain